L-phenylalanine degradation in Vibrio cholerae serotype O1 (strain ATCC 39315 / El Tor Inaba N16961)

Class: Amino-acid degradation

Sub-pathway: acetoacetate and fumarate from L-phenylalanine
Step 1 of 6: Phenylalanine-4-hydroxylase, gene phhA (VC_A0828), UniProt Q9KLB8, EC 1.14.16.1
  (6R)-L-erythro-5,6,7,8-tetrahydrobiopterin + L-phenylalanine + O2 = (4aS,6R)-4a-hydroxy-L-erythro-5,6,7,8-tetrahydrobiopterin + L-tyrosine [RHEA:20273]
  Cofactors: Fe(2+)
Step 5 of 6: Probable maleylacetoacetate isomerase, gene maiA (VC_1347), UniProt Q9KSB2, EC 5.2.1.2
  4-maleylacetoacetate = 4-fumarylacetoacetate [RHEA:14817]
